let-237 (WB:WBGene00002466)
GO-CAM causal activity model. Organism: Caenorhabditis elegans.

Annotated activities:
- WBGene00002466 acts causally upstream of or within embryo development ending in birth or egg hatching [mutant phenotype: PMID 3224814]